(-)-auranthine biosynthetic gene cluster (FunBGCs FBGC00796)

Organism: Aspergillus lentulus IFM 58399

Genes, in cluster order
- AlnitA (IFM58399_10078; XP_033420288.1; 2793 aa, -): nonribosomal peptide synthetase AlNitA
- AlnitB (IFM58399_10077; XP_033420287.1; 405 aa, +): argininosuccinate synthetase-like nitrile synthase AlNitB

References: PMID 40099513